# Pcdhga4
Organism: Mus musculus
Protein name: Protocadherin gamma-A4

Receptors in cell-cell communication lists:
1. Pcdhga4 (Protocadherin gamma-A4): listed by CellChatDB v2, ConnectomeDB2025; PCDH signalling; cell-cell contact; PMID 35253643, 32694982, 25171406